Pathway figure: SARS-CoV-2 involvement in central nervous system tissue damage
Paper: SARS-CoV-2 involvement in central nervous system tissue damage. Muhammad Ali Haidar, et al. Neural Regen Res. 2022 Jun;17(6):1228-1239. PMC8643043, F1

Caption: Mechanisms of invasion and possible CNS effects of SARS-CoV-2.(1a) The virus first enters the body via the nasal passage and makes its way to the olfactory bulb by crossing the olfactory epithelium using ACE-2 receptors. From there the virus enters the CNS through (2) the mitral cell-neuron synapse. (3) The virus then infects astrocytes, ACE-2-expressing glial cells which can also be infected via (1b) astrocytic end-feet that surround endothelial cells at the level of the BBB. In addition to utilizing cell machinery to proliferate, SARS-CoV-2 provokes the downregulation of ACE-2 in host cells, which in turn leads to the over-activation of the RAAS system. This promotes the upregulation of the NF-κB pathway and the subsequent transcription of genes coding for pro-inflammatory mediators such as IL-1β, IL-6, IL-8, IL-10, TNF-α, and IFN-γ. This medley of cytokines, chemokines, and other pro-inflammatory molecules may develop into what is termed the cytokine storm, a life-threatening condition that has the potential to cause short- as well as long-term damage on the CNS in the form of stroke, auto-immune disease, or encephalopathy, etc. Disruption of the BBB and the ensuing infiltration of the CNS by peripheral immune cells (T-cells, macrophages, etc.), triggered by microglial antigen presentation, further excarbates the situation. The overall result is further aggravation of neuroinflammation and injury cascades that include, but are certainly not limited to, synaptic loss, demyelination, and excitotoxicity. ACE-2: Angiotensin-converting enzyme 2; BBB: blood-brain barrier; CNS: central nervous system; IFN: interferon; IL: interleukin; NF-κB: nuclear factor κB; RAAS: renin-angiotensin-aldosterone system; SARS-CoV-2: severe acute respiratory syndrome coronavirus 2; TNF-α: tumor necrosis factor-α.
